A pathway in Homo sapiens.

Steps of the pathway (the order is not curated; it follows the arrows of the diagram):
1. TP53 inhibits uc339 (Entraper1)
2. uc339 (Entraper1) inhibits (MIR95, MIR339, MIR663B)
3. (MIR95, MIR339, MIR663B) inhibits CCNE2 (dashed line)
4. CCNE2 leads to Increased tumor growth and motility

Gene products (5): TP53, MIR95, MIR339, MIR663B, CCNE2

Pathway name: Ultraconserved region 339 modulation of tumor suppressor microRNAs in cancer
Organism: Homo sapiens. WikiPathways WP4284.
Classified as: cancer; cancer pathway; microRNA pathway

The TP53-uc.339-miRNA-CCNE2 network. TP53 directly inhibits the expression of ultraconserved region 339 (us339). Ultraconserved region 339 functions as an “entrapper” for CCNE2 targeting miR-339, -663b, and -95 leading to up-regulation of CCNE2 and increased tumor growth and migration.

Diagram labels: Legend; Inactivating mutation
References:
- Vannini I et al. (2017) Transcribed ultraconserved region 339 promotes carcinogenesis by modulating tumor suppressor microRNAs. Nat Commun. PMID 29180617